Organism: Homo sapiens

Steps:

Step 1: Defective HEXA does not cleave the terminall GalNAc from small HA fragments
Failed reaction: it does not take place, and no products form. Normal inputs: GlcNAc-GlcA-GlcNAc + H2O
Location: lysosomal lumen
Defective catalyst: HEXA Y427Ifs*5, lacking its normal beta-N-acetylhexosaminidase activity (EC 3.2.1.52)
Beta-hexosaminidase A (HEXA) cleaves the terminal N-acetyl galactosamine (GalNAc) from glucosaminoglycans (GAGs) and any other molecules containing a terminal GalNAc. Defects in the alpha subunits are the cause of GM2-gangliosidosis type 1 (GM2G1; MIM:272800), also known as Tay-Sachs disease (Nakano et al. 1988). The severest form of Tay-Sachs disease, infant-onset, is characterised by neurodegeneration, blindness and death by age 2 or 3. Hexosaminidase activity in this form of the disease is below 10% of normal levels (Okada et al. 1971). The most frequent mutation of infant-onset Tay-Sachs disease of Ashkenazi Jews is a 4-bp insertion in exon 11. This mutation introduces a premature termination signal (p.Y427Ifs*5) resulting in a deficienct mRNA (Myerowitz & Costigan 1988).
More than 100 mutations in HEXA have been identified to date with varying severity of disease. The next most common mutation produces abnormally processed RNA; a G to C transversion at the 5' end of intron 12 (Arpaia et al. 1988, Myerowitz 1988) (not annotated here). This mutation, together with Y427Ifs*5, account for ~97% of the HEXA gene mutations in the Ashkenazi Jewish population (Mahuran 1995).
Where:
  HEXA Y427Ifs*5: with Replacement of residues 427 to 430 by ILWP
PMID: 7628066, 2970528, 2848800, 3375249, 5581981, 3362213, 2522679

Genes (1): HEXA

Pathway: Defective HEXA causes GM2-gangliosidosis 1
Reactome R-HSA-3656234

Parent pathway: Diseases associated with glycosaminoglycan metabolism

Beta-hexosaminidase (HEX) cleaves the terminal N-acetyl galactosamine (GalNAc) from glycosaminoglycans (GAGs) and any other molecules containing a terminal GalNAc. There are two forms of HEX; HEXA and B. The A form is a trimer of the subunits alpha, beta A and beta B. The B form is a tetramer of 2 beta A and 2 beta B subunits (O'Dowd et al. 1988). Defects in the two subunits cause lysosomal storage diseases marked by the accumulation of GM2 gangliosides in neuronal cells. Defects in the alpha subunits are the cause of GM2-gangliosidosis type 1 (GM2G1) (MIM:272800), also known as Tay-Sachs disease (Okada & O'Brien 1969, Nakano et al. 1988). Classical Tay-Sachs disease is characterised by infant-onset neurodegeneration followed by paralysis, dementia and blindness, Death occurs by the age of 2 or 3 (Okada et al. 1971). The two other forms of Tay-Sachs disease, juvenile- and adult-onset, are less commom and severe than the infant-onset form (Suzuki et al. 1970, Johnson et al. 1982).
PMID: 6460466, 2970528, 5581981, 5793973, 5460705